Haecon_GEMv05: Transport reactions (part 16 of 17)
Organism: Haemonchus contortus
3575 reactions and 234 genes.

3222. phosphatidate-LD-PS pool transport (Cytosol to Endoplasmic reticulum) (MAR10056)
   phosphatidate-LD-PS pool [cytosol] <=> phosphatidate-LD-PS pool [endoplasmic reticulum]

3223. phosphatidate-LD-PS pool transport (Cytosol to Golgi apparatus) (MAR10057)
   phosphatidate-LD-PS pool [cytosol] <=> phosphatidate-LD-PS pool [Golgi apparatus]

3224. protein transport (Cytosol to Endoplasmic reticulum) (MAR10058)
   [protein] [cytosol] <=> [protein] [endoplasmic reticulum]

3225. N-formyl-L-glutamate transport (Cytosol to Extracellular) (MAR10059)
   N-formyl-L-glutamate [cytosol] => N-formyl-L-glutamate [extracellular]

3226. MAR10073
   ATP [cytosol] + H2O [cytosol] + alpha-muricholic acid [cytosol] => ADP [cytosol] + H+ [cytosol] + Pi [cytosol] + alpha-muricholic acid [extracellular]
   Genes: V3C99_006669 or V3C99_010198 or V3C99_017265
   Evidence: PMID 2018466, 6861760

3227. MAR10075
   ATP [cytosol] + H2O [cytosol] + beta-muricholic acid [cytosol] => ADP [cytosol] + H+ [cytosol] + Pi [cytosol] + beta-muricholic acid [extracellular]
   Genes: V3C99_006669 or V3C99_010198 or V3C99_017265
   Evidence: PMID 2018466, 6861760

3228. MAR10079
   ATP [cytosol] + H2O [cytosol] + tauro-alpha-muricholic acid [cytosol] => ADP [cytosol] + H+ [cytosol] + Pi [cytosol] + tauro-alpha-muricholic acid [extracellular]
   Genes: V3C99_006669 or V3C99_010198 or V3C99_017265
   Evidence: PMID 17404808, 19498215

3229. MAR10100
   ATP [cytosol] + H2O [cytosol] + taurodehydrocholic acid [cytosol] => ADP [cytosol] + H+ [cytosol] + Pi [cytosol] + taurodehydrocholic acid [extracellular]
   Genes: V3C99_006669 or V3C99_010198 or V3C99_017265
   Evidence: PMID 17404808, 19498215

3230. MAR10101
   ATP [cytosol] + H2O [cytosol] + taurohyocholic acid [cytosol] => ADP [cytosol] + H+ [cytosol] + Pi [cytosol] + taurohyocholic acid [extracellular]
   Genes: V3C99_006669 or V3C99_010198 or V3C99_017265
   Evidence: PMID 17404808, 19498215

3231. MAR10102
   ATP [cytosol] + H2O [cytosol] + glycohyocholic acid [cytosol] => ADP [cytosol] + H+ [cytosol] + Pi [cytosol] + glycohyocholic acid [extracellular]
   Genes: V3C99_006669 or V3C99_010198 or V3C99_017265
   Evidence: PMID 17404808, 19498215

3232. MAR10104
   ATP [cytosol] + H2O [cytosol] + murideoxycholic acid [cytosol] => ADP [cytosol] + H+ [cytosol] + Pi [cytosol] + murideoxycholic acid [extracellular]
   Genes: V3C99_006669 or V3C99_010198 or V3C99_017265
   Evidence: PMID 17404808, 19498215

3233. MAR10109
   ATP [cytosol] + H2O [cytosol] + glycodehydrocholic acid [cytosol] => ADP [cytosol] + H+ [cytosol] + Pi [cytosol] + glycodehydrocholic acid [extracellular]
   Genes: V3C99_006669 or V3C99_010198 or V3C99_017265
   Evidence: PMID 17404808, 19498215

3234. MAR10115
   ATP [cytosol] + H2O [cytosol] + tauro-beta-muricholic acid [cytosol] => ADP [cytosol] + H+ [cytosol] + Pi [cytosol] + tauro-beta-muricholic acid [extracellular]
   Genes: V3C99_006669 or V3C99_010198 or V3C99_017265
   Evidence: PMID 17404808, 19498215

3235. MAR10117
   ATP [cytosol] + H2O [cytosol] + tauro-omega-muricholic acid [cytosol] => ADP [cytosol] + H+ [cytosol] + Pi [cytosol] + tauro-omega-muricholic acid [extracellular]
   Genes: V3C99_006669 or V3C99_010198 or V3C99_017265
   Evidence: PMID 17404808, 19498215

3236. MAR10126
   ATP [cytosol] + H2O [cytosol] + glycohyodeoxycholic acid [cytosol] => ADP [cytosol] + H+ [cytosol] + Pi [cytosol] + glycohyodeoxycholic acid [extracellular]
   Genes: V3C99_006669 or V3C99_010198 or V3C99_017265
   Evidence: PMID 17404808, 19498215

3237. MAR13084
   dAMP [cytosol] <=> dAMP [nucleus]

3238. MAR13086
   RNA [nucleus] => RNA [cytosol]
   Genes: V3C99_000121 and V3C99_002289 and V3C99_002842 and V3C99_003155 and V3C99_004095 and V3C99_004110 and V3C99_005844 and V3C99_006563 and V3C99_008532 and V3C99_009242 and V3C99_010182 and V3C99_010619 and V3C99_011694 and V3C99_011766 and V3C99_012661 and V3C99_014290
   Evidence: PMID 25836925

3239. MAR20113
   [apocarboxylase] [cytosol] <=> [apocarboxylase] [mitochondria]

3240. Transport (ATP-Dependent) into Extracellular Space (MAR20179)
   (2R)-pristanic acid [cytosol] + ATP [cytosol] + H2O [cytosol] => (2R)-pristanic acid [extracellular] + ADP [cytosol] + H+ [cytosol] + Pi [cytosol]
   Evidence: PMID 9831619, 5555776, 23104810

3241. MAR09580
   Ca2+ [cytosol] + 4 Li+ [extracellular] => Ca2+ [extracellular] + 4 Li+ [cytosol]
   Genes: V3C99_002919

3242. Transport of Homocarnosine (MAR10371)
   Ca2+ [cytosol] + H+ [extracellular] + homocarnosine [cytosol] <=> Ca2+ [extracellular] + H+ [cytosol] + homocarnosine [extracellular]
   Evidence: PMID 24514908

3243. Calcium (Ca+2) Transport via Diffusion (Extracellular to Cytosol) (MAR11311)
   Ca2+ [extracellular] <=> Ca2+ [cytosol]
   Evidence: PMID 21749716

3244. MAR07629, EC 3.6.3.8
   ATP [cytosol] + 2 Ca2+ [cytosol] + H2O [cytosol] => ADP [cytosol] + 2 Ca2+ [extracellular] + H+ [cytosol] + Pi [cytosol]
   Genes: V3C99_003031 or V3C99_004038 or V3C99_007945 or V3C99_009911

3245. MAR07630
   Ca2+ [cytosol] + 3 Na+ [extracellular] => Ca2+ [extracellular] + 3 Na+ [cytosol]
   Genes: V3C99_013989

3246. Ca ATPase (MAR00119), EC 3.6.3.6
   ATP [cytosol] + Ca2+ [cytosol] + H2O [cytosol] => ADP [cytosol] + Ca2+ [extracellular] + H+ [extracellular] + Pi [cytosol]
   Genes: V3C99_007945 or V3C99_009911
   Evidence: PMID 7876199, 8396145

3247. MAR00191
   tridecylic acid [extracellular] => tridecylic acid [cytosol]
   Genes: V3C99_005615 or V3C99_008969 or V3C99_009717

3248. MAR00195
   myristic acid [extracellular] => myristic acid [cytosol]
   Genes: V3C99_005615 or V3C99_008969 or V3C99_009717
   Evidence: PMID 12856180, 12883891, 11023036, 1554704, 18021224, 4553030, 793184, 8725559, 8781017, 12739169

3249. MAR00208
   physeteric acid [extracellular] => physeteric acid [cytosol]
   Genes: V3C99_005615 or V3C99_008969 or V3C99_009717

3250. MAR00212
   pentadecylic acid [extracellular] => pentadecylic acid [cytosol]
   Genes: V3C99_005615 or V3C99_008969 or V3C99_009717

3251. MAR00216
   palmitate [extracellular] => palmitate [cytosol]
   Genes: V3C99_005615 or V3C99_008969 or V3C99_009717
   Evidence: PMID 12883891, 12856180, 11023036, 1554704, 18021224, 4553030, 793184, 8725559, 8781017, 12739169

3252. MAR00236
   margaric acid [extracellular] => margaric acid [cytosol]
   Genes: V3C99_005615 or V3C99_008969 or V3C99_009717

3253. MAR00248
   stearate [extracellular] => stearate [cytosol]
   Genes: V3C99_005615 or V3C99_008969 or V3C99_009717
   Evidence: PMID 12883891, 12856180, 11023036, 1554704, 18021224, 4553030, 793184, 8725559, 8781017, 12739169

3254. MAR00258
   cis-vaccenic acid [extracellular] => cis-vaccenic acid [cytosol]
   Genes: V3C99_005615 or V3C99_008969 or V3C99_009717

3255. MAR00262
   oleate [extracellular] => oleate [cytosol]
   Genes: V3C99_005615 or V3C99_008969 or V3C99_009717
   Evidence: PMID 12883891, 12856180, 11023036, 1554704, 18021224, 4553030, 793184, 8725559, 8781017, 12739169

3256. MAR00266
   elaidate [extracellular] => elaidate [cytosol]
   Genes: V3C99_005615 or V3C99_008969 or V3C99_009717
   Evidence: PMID 12856180, 12883891, 11023036, 1554704, 18021224, 4553030, 793184, 8725559, 8781017, 12739169

3257. MAR00278
   nonadecylic acid [extracellular] => nonadecylic acid [cytosol]
   Genes: V3C99_005615 or V3C99_008969 or V3C99_009717

3258. MAR00282
   eicosanoate [extracellular] => eicosanoate [cytosol]
   Genes: V3C99_005615 or V3C99_008969 or V3C99_009717

3259. MAR00292
   cis-gondoic acid [extracellular] => cis-gondoic acid [cytosol]
   Genes: V3C99_005615 or V3C99_008969 or V3C99_009717

3260. MAR00304
   mead acid [extracellular] => mead acid [cytosol]
   Genes: V3C99_005615 or V3C99_008969 or V3C99_009717

3261. MAR00308
   heneicosanoic acid [extracellular] => heneicosanoic acid [cytosol]
   Genes: V3C99_005615 or V3C99_008969 or V3C99_009717

3262. MAR00312
   behenic acid [extracellular] => behenic acid [cytosol]
   Genes: V3C99_005615 or V3C99_008969 or V3C99_009717

3263. MAR00318
   cis-erucic acid [extracellular] => cis-erucic acid [cytosol]
   Genes: V3C99_005615 or V3C99_008969 or V3C99_009717

3264. MAR00322
   cis-cetoleic acid [extracellular] => cis-cetoleic acid [cytosol]
   Genes: V3C99_005615 or V3C99_008969 or V3C99_009717

3265. MAR00326
   tricosanoic acid [extracellular] => tricosanoic acid [cytosol]
   Genes: V3C99_005615 or V3C99_008969 or V3C99_009717

3266. MAR00330
   lignocerate [extracellular] => lignocerate [cytosol]
   Genes: V3C99_005615 or V3C99_008969 or V3C99_009717
   Evidence: PMID 12856180, 12883891, 11023036, 1554704, 18021224, 4553030, 793184, 8725559, 8781017, 12739169

3267. MAR00336
   nervonic acid [extracellular] => nervonic acid [cytosol]
   Genes: V3C99_005615 or V3C99_008969 or V3C99_009717

3268. MAR00340
   cerotic acid [extracellular] => cerotic acid [cytosol]
   Genes: V3C99_005615 or V3C99_008969 or V3C99_009717

3269. MAR00344
   ximenic acid [extracellular] => ximenic acid [cytosol]
   Genes: V3C99_005615 or V3C99_008969 or V3C99_009717

3270. MAR00348
   linolenate [extracellular] => linolenate [cytosol]
   Genes: V3C99_005615 or V3C99_008969 or V3C99_009717
   Evidence: PMID 12883891, 12856180, 11023036, 1554704, 18021224, 4553030, 793184, 8725559, 8781017, 12739169

3271. MAR00352
   stearidonic acid [extracellular] => stearidonic acid [cytosol]
   Genes: V3C99_005615 or V3C99_008969 or V3C99_009717

3272. MAR00356
   omega-3-arachidonic acid [extracellular] => omega-3-arachidonic acid [cytosol]
   Genes: V3C99_005615 or V3C99_008969 or V3C99_009717

3273. MAR00360
   EPA [extracellular] => EPA [cytosol]
   Genes: V3C99_005615 or V3C99_008969 or V3C99_009717

3274. MAR00364
   DPA [extracellular] => DPA [cytosol]
   Genes: V3C99_005615 or V3C99_008969 or V3C99_009717

3275. MAR00376
   DHA [extracellular] => DHA [cytosol]
   Genes: V3C99_005615 or V3C99_008969 or V3C99_009717

3276. MAR00396
   linoleate [extracellular] => linoleate [cytosol]
   Genes: V3C99_005615 or V3C99_008969 or V3C99_009717
   Evidence: PMID 12883891, 12856180, 11023036, 1554704, 18021224, 4553030, 793184, 8725559, 8781017, 12739169

3277. MAR00400
   gamma-linolenate [extracellular] => gamma-linolenate [cytosol]
   Genes: V3C99_005615 or V3C99_008969 or V3C99_009717
   Evidence: PMID 12883891, 12856180, 11023036, 1554704, 18021224, 4553030, 793184, 8725559, 8781017, 12739169

3278. MAR00404
   dihomo-gamma-linolenate [extracellular] => dihomo-gamma-linolenate [cytosol]
   Genes: V3C99_005615 or V3C99_008969 or V3C99_009717
   Evidence: PMID 12856180, 12883891, 11023036, 1554704, 18021224, 4553030, 793184, 8725559, 8781017, 12739169

3279. MAR00408
   arachidonate [extracellular] => arachidonate [cytosol]
   Genes: V3C99_005615 or V3C99_008969 or V3C99_009717
   Evidence: PMID 12883891, 12856180, 11023036, 1554704, 18021224, 4553030, 793184, 8725559, 8781017, 12739169

3280. MAR00444
   glycerol [cytosol] <=> glycerol [extracellular]
   Genes: V3C99_013343 or V3C99_015059 or V3C99_015362 or V3C99_018763
   Evidence: PMID 9124577

3281. Water And Glycerol Transport by Aqp (MAR09890)
   glycerol [extracellular] + H2O [extracellular] <=> glycerol [cytosol] + H2O [cytosol]
   Genes: V3C99_013343 or V3C99_015059 or V3C99_015362 or V3C99_018763

3282. MAR00446
   glycerol [cytosol] <=> glycerol [mitochondria]
   Evidence: PMID 9124577

3283. MAR00469
   ATP [cytosol] + H2O [cytosol] + PE-LD pool [cytosol] => ADP [cytosol] + H+ [cytosol] + PE-LD pool [extracellular] + Pi [cytosol]
   Evidence: PMID 12663868, 16622704, 17404808

3284. Phosphatidylethanolamine Flippase (MAR01594), EC 3.6.3.1
   ATP [cytosol] + H2O [cytosol] + PE-LD pool [extracellular] => ADP [cytosol] + H+ [cytosol] + PE-LD pool [cytosol] + Pi [cytosol]
   Genes: V3C99_001060 or V3C99_001680 or V3C99_006669 or V3C99_010198
   Evidence: PMID 10198212, 10856717, 11353404

3285. MAR08528
   PE-LD pool [cytosol] <=> PE-LD pool [mitochondria]

3286. MAR08527
   PE-LD pool [cytosol] <=> PE-LD pool [Golgi apparatus]

3287. Phosphatidylethanolamine Flippase (MAR01596), EC 3.6.3.1
   ATP [cytosol] + H2O [cytosol] + PE-LD pool [cytosol] => ADP [cytosol] + H+ [cytosol] + PE-LD pool [mitochondria] + Pi [cytosol]
   Genes: V3C99_001060 or V3C99_001680
   Evidence: PMID 10198212, 10856717, 11353404

3288. Phosphatidylethanolamine Transport (MAR01601), EC 2.3.1.12
   PE-LD pool [extracellular] <=> PE-LD pool [cytosol]
   Evidence: PMID 11591435, 12814641, 15599942, 1679347, 7487879, 8188243

3289. MAR01910
   ATP [endoplasmic reticulum] + cholesterol [endoplasmic reticulum] + H2O [endoplasmic reticulum] => ADP [endoplasmic reticulum] + cholesterol [cytosol] + H+ [endoplasmic reticulum] + Pi [endoplasmic reticulum]
   Evidence: PMID 15209530

3290. MAR01911
   ATP [cytosol] + cholesterol [cytosol] + H2O [cytosol] => ADP [cytosol] + cholesterol [extracellular] + H+ [cytosol] + Pi [cytosol]
   Genes: V3C99_002758 or V3C99_002790 or V3C99_002996 or V3C99_008229
   Evidence: PMID 12663868, 16622704, 17404808

3291. MAR01915
   cholesterol [cytosol] <=> cholesterol [mitochondria]

3292. MAR05046
   cholesterol [lysosome] <=> cholesterol [mitochondria]
   Genes: V3C99_000734

3293. Cholesterol Intracellular Transport (MAR00123)
   cholesterol [endoplasmic reticulum] <=> cholesterol [mitochondria]
   Evidence: PMID 12370263, 12770731

3294. MAR01917
   cholesterol [cytosol] <=> cholesterol [lysosome]
   Genes: V3C99_013551 or V3C99_019077

3295. MAR05045
   cholesterol [lysosome] <=> cholesterol [endoplasmic reticulum]

3296. MAR01530
   cholesterol [cytosol] <=> cholesterol [endoplasmic reticulum]

3297. MAR01916
   cholesterol [cytosol] <=> cholesterol [Golgi apparatus]
   Genes: V3C99_013551 or V3C99_019077

3298. MAR04861
   inositol [cytosol] <=> inositol [extracellular]
   Genes: V3C99_009945
   Evidence: PMID 10785372, 1313850, 1992775, 3085711, 7822436, 8240303

3299. MAR09611
   H+ [extracellular] + inositol [extracellular] => H+ [cytosol] + inositol [cytosol]
   Genes: V3C99_009945

3300. MAR04860
   inositol [cytosol] => inositol [endoplasmic reticulum]
   Evidence: PMID 10785372, 1313850, 1992775, 3085711, 7822436, 8240303

3301. MAR04875
   orotate [cytosol] <=> orotate [extracellular]
   Evidence: PMID 7419607

3302. Orotate Transporter (MAR11315)
   H+ [extracellular] + orotate [extracellular] => H+ [cytosol] + orotate [cytosol]
   Evidence: PMID 21749716

3303. MAR04952
   beta-alanine [extracellular] => beta-alanine [cytosol]
   Evidence: PMID 10721894, 11787643, 12269802, 12504794, 16955229, 17401668, 18599538, 3132542, 487087, 551321, 6418146, 7731061, 8010975, 8382624, 8654117, 8899554, 911815, 917262

3304. MAR07736
   ATP [cytosol] + 3 beta-alanine [cytosol] + H2O [cytosol] => ADP [cytosol] + 3 beta-alanine [extracellular] + H+ [cytosol] + Pi [cytosol]
   Genes: V3C99_000700

3305. Transport of Beta Alanine by Pat1 in Renal And Intestinal Cells (MAR06866)
   beta-alanine [extracellular] + H+ [extracellular] => beta-alanine [cytosol] + H+ [cytosol]
   Genes: V3C99_000117
   Evidence: PMID 17123464, 18400692, 11390972, 15345686, 18195088

3306. MAR04953
   beta-alanine [cytosol] <=> beta-alanine [mitochondria]
   Evidence: PMID 10721894, 11787643, 12269802, 12504794, 16955229, 17401668, 18599538, 3132542, 487087, 551321, 6418146, 7731061, 8010975, 8382624, 8654117, 8899554, 911815, 917262

3307. B-Alanine Secretion via Secretory Vesicle (ATP Driven) (MAR00087), EC 2.3.1.65
   ATP [cytosol] + beta-alanine [cytosol] + H2O [cytosol] => ADP [cytosol] + beta-alanine [extracellular] + H+ [cytosol] + Pi [cytosol]
   Genes: V3C99_000700
   Evidence: PMID 12750892, 15383652

3308. MAR04958
   ribose [cytosol] <=> ribose [extracellular]
   Evidence: PMID 15234337

3309. Ribose Transport in via Proton Symporter (MAR01707)
   H+ [extracellular] + ribose [extracellular] => H+ [cytosol] + ribose [cytosol]
   Evidence: PMID 15234337

3310. MAR04983
   Na+ [extracellular] + thymidine [extracellular] => Na+ [cytosol] + thymidine [cytosol]
   Genes: V3C99_013328
   Evidence: PMID 12856181, 10772724

3311. MAR05034
   thymidine [cytosol] <=> thymidine [extracellular]
   Genes: V3C99_006581 or V3C99_006620 or V3C99_008875 or V3C99_017588 or V3C99_018903
   Evidence: PMID 12838422, 12006583, 14747464, 16595656, 17187757, 17279066, 7479738

3312. MAR06356
   2 Na+ [extracellular] + thymidine [extracellular] => 2 Na+ [cytosol] + thymidine [cytosol]
   Genes: V3C99_013328
   Evidence: PMID 12856181

3313. MAR05033
   thymidine [cytosol] <=> thymidine [mitochondria]
   Genes: V3C99_006581 or V3C99_006620 or V3C99_008875 or V3C99_017588 or V3C99_018903
   Evidence: PMID 12838422, 12006583, 14747464, 16595656, 17187757, 17279066, 7479738

3314. MAR07726
   thymidine [cytosol] <=> thymidine [lysosome]
   Genes: V3C99_006581 or V3C99_006620 or V3C99_008875 or V3C99_017588 or V3C99_018903

3315. Thymidine Transport in via Proton Symport Reversible (MAR11417)
   H+ [extracellular] + thymidine [extracellular] <=> H+ [cytosol] + thymidine [cytosol]
   Genes: V3C99_013328

3316. MAR05003
   cytidine [cytosol] <=> cytidine [extracellular]
   Genes: V3C99_006581 or V3C99_006620 or V3C99_008875 or V3C99_017588 or V3C99_018903
   Evidence: PMID 12838422, 12006583, 14747464, 16595656, 17187757, 17279066, 7479738

3317. MAR05038
   cytidine [extracellular] + Na+ [extracellular] => cytidine [cytosol] + Na+ [cytosol]
   Genes: V3C99_013328
   Evidence: PMID 12856181, 10772724

3318. MAR07723
   cytidine [cytosol] <=> cytidine [mitochondria]
   Genes: V3C99_006581 or V3C99_006620 or V3C99_008875 or V3C99_017588 or V3C99_018903

3319. MAR08447
   cytidine [cytosol] <=> cytidine [nucleus]

3320. MAR07722
   cytidine [cytosol] <=> cytidine [lysosome]
   Genes: V3C99_006581 or V3C99_006620 or V3C99_008875 or V3C99_017588 or V3C99_018903

3321. Cytidine Transport in via Proton Symport, Reversible (MAR11397)
   cytidine [extracellular] + H+ [extracellular] <=> cytidine [cytosol] + H+ [cytosol]
   Genes: V3C99_013328

3322. MAR06361
   cytidine [extracellular] + 2 Na+ [extracellular] => cytidine [cytosol] + 2 Na+ [cytosol]
   Genes: V3C99_013328
   Evidence: PMID 12856181

3323. MAR05008
   deoxyuridine [cytosol] <=> deoxyuridine [extracellular]
   Genes: V3C99_006581 or V3C99_006620 or V3C99_008875 or V3C99_017588 or V3C99_018903
   Evidence: PMID 12838422, 12006583, 14747464, 16595656, 17187757, 17279066, 7479738

3324. MAR06352
   deoxyuridine [extracellular] + Na+ [extracellular] => deoxyuridine [cytosol] + Na+ [cytosol]
   Genes: V3C99_013328
   Evidence: PMID 12856181, 10772724

3325. MAR08868
   deoxyuridine [cytosol] <=> deoxyuridine [nucleus]

3326. MAR06362
   deoxyuridine [extracellular] + 2 Na+ [extracellular] => deoxyuridine [cytosol] + 2 Na+ [cytosol]
   Genes: V3C99_013328
   Evidence: PMID 12856181

3327. MAR05021
   ascorbate [extracellular] + Na+ [extracellular] => ascorbate [cytosol] + Na+ [cytosol]
   Genes: V3C99_009746 or V3C99_015086
   Evidence: PMID 14977409

3328. MAR08618
   ascorbate [cytosol] <=> ascorbate [extracellular]

3329. MAR06275
   ascorbate [extracellular] + 2 Na+ [extracellular] => ascorbate [cytosol] + 2 Na+ [cytosol]
   Genes: V3C99_009746 or V3C99_015086
   Evidence: PMID 12845532

3330. Transport of L-Ascorbate by Svct1 Or Svct2 Transporter (MAR06864)
   ascorbate [extracellular] + ATP [cytosol] + H2O [cytosol] + 2 Na+ [extracellular] => ADP [cytosol] + ascorbate [cytosol] + H+ [cytosol] + 2 Na+ [cytosol] + Pi [cytosol]
   Genes: V3C99_009746 or V3C99_015086
   Evidence: PMID 18094143, 11396616, 17222174
   Note: https://doi.org/10.1258/000456306775141713 chapter 19, page 395-398

3331. MAR05035
   uridine [cytosol] <=> uridine [extracellular]
   Genes: V3C99_006581 or V3C99_006620 or V3C99_008875 or V3C99_017588 or V3C99_018903
   Evidence: PMID 12838422, 12006583, 14747464, 16595656, 17187757, 17279066, 7479738

3332. MAR06351
   Na+ [extracellular] + uridine [extracellular] => Na+ [cytosol] + uridine [cytosol]
   Genes: V3C99_013328
   Evidence: PMID 12856181, 10772724

3333. MAR07719
   uridine [cytosol] <=> uridine [mitochondria]
   Genes: V3C99_006581 or V3C99_006620 or V3C99_008875 or V3C99_017588 or V3C99_018903

3334. MAR08862
   uridine [cytosol] <=> uridine [nucleus]

3335. MAR07718
   uridine [cytosol] <=> uridine [lysosome]
   Genes: V3C99_006581 or V3C99_006620 or V3C99_008875 or V3C99_017588 or V3C99_018903

3336. Uridine Transport in via Proton Symport Reversible (MAR11418)
   H+ [extracellular] + uridine [extracellular] <=> H+ [cytosol] + uridine [cytosol]
   Genes: V3C99_013328

3337. MAR06358
   2 Na+ [extracellular] + uridine [extracellular] => 2 Na+ [cytosol] + uridine [cytosol]
   Genes: V3C99_013328
   Evidence: PMID 12856181

3338. MAR05039
   deoxyadenosine [extracellular] + Na+ [extracellular] => deoxyadenosine [cytosol] + Na+ [cytosol]
   Genes: V3C99_013328
   Evidence: PMID 12856181, 10772724

3339. MAR06367
   deoxyadenosine [cytosol] <=> deoxyadenosine [extracellular]
   Genes: V3C99_006581 or V3C99_006620 or V3C99_008875 or V3C99_017588 or V3C99_018903
   Evidence: PMID 12838422, 12006583, 14747464, 16595656, 17187757, 17279066, 7479738

3340. MAR06363
   deoxyadenosine [extracellular] + 2 Na+ [extracellular] => deoxyadenosine [cytosol] + 2 Na+ [cytosol]
   Genes: V3C99_013328
   Evidence: PMID 12856181

3341. MAR05040
   deoxycytidine [extracellular] + Na+ [extracellular] => deoxycytidine [cytosol] + Na+ [cytosol]
   Genes: V3C99_013328
   Evidence: PMID 12856181, 10772724

3342. MAR06368
   deoxycytidine [cytosol] <=> deoxycytidine [extracellular]
   Genes: V3C99_006581 or V3C99_006620 or V3C99_008875 or V3C99_017588 or V3C99_018903
   Evidence: PMID 12838422, 12006583, 14747464, 16595656, 17187757, 17279066, 7479738

3343. MAR06364
   deoxycytidine [extracellular] + 2 Na+ [extracellular] => deoxycytidine [cytosol] + 2 Na+ [cytosol]
   Genes: V3C99_013328
   Evidence: PMID 12856181

3344. MAR08475
   deoxycytidine [cytosol] <=> deoxycytidine [mitochondria]
   Genes: V3C99_006581 or V3C99_006620 or V3C99_008875 or V3C99_017588 or V3C99_018903
   Evidence: PMID 12838422, 12006583, 14747464, 16595656, 17187757, 17279066, 7479738

3345. MAR08476
   deoxycytidine [cytosol] <=> deoxycytidine [nucleus]
   Genes: V3C99_006581 or V3C99_006620 or V3C99_008875 or V3C99_017588 or V3C99_018903
   Evidence: PMID 12838422, 12006583, 14747464, 16595656, 17187757, 17279066, 7479738

3346. MAR05041
   deoxyguanosine [extracellular] + Na+ [extracellular] => deoxyguanosine [cytosol] + Na+ [cytosol]
   Genes: V3C99_013328
   Evidence: PMID 12856181, 10772724

3347. MAR06366
   deoxyguanosine [cytosol] <=> deoxyguanosine [extracellular]
   Genes: V3C99_006581 or V3C99_006620 or V3C99_008875 or V3C99_017588 or V3C99_018903
   Evidence: PMID 12838422, 12006583, 14747464, 16595656, 17187757, 17279066, 7479738

3348. MAR06359
   deoxyguanosine [extracellular] + 2 Na+ [extracellular] => deoxyguanosine [cytosol] + 2 Na+ [cytosol]
   Genes: V3C99_013328
   Evidence: PMID 12856181

3349. MAR04997
   deoxyguanosine [cytosol] => deoxyguanosine [mitochondria]
   Genes: V3C99_006581 or V3C99_006620 or V3C99_008875 or V3C99_017588 or V3C99_018903
   Evidence: PMID 12006583, 16595656, 17187757, 3566277

3350. MAR05987
   Fe2+ [extracellular] + H+ [extracellular] => Fe2+ [cytosol] + H+ [cytosol]
   Genes: V3C99_015995 or V3C99_017246
   Evidence: PMID 14530970

3351. MAR09197
   Fe2+ [cytosol] => Fe2+ [extracellular]
   Genes: V3C99_015995 or V3C99_017246

3352. MAR05420
   Fe2+ [cytosol] => Fe2+ [mitochondria]
   Genes: V3C99_013063

3353. Transport of Iron (Fe2+), Mitochondrial (MAR01046)
   Fe2+ [cytosol] + H+ [inner mitochondria] => Fe2+ [mitochondria] + H+ [mitochondria]
   Evidence: PMID 10383398, 12755454

3354. MAR05989
   H+ [extracellular] + zinc [extracellular] => H+ [cytosol] + zinc [cytosol]
   Genes: V3C99_004581 or V3C99_004675 or V3C99_006590
   Evidence: PMID 14530970

3355. MAR06370
   zinc [cytosol] => zinc [extracellular]
   Genes: V3C99_007007
   Evidence: PMID 12748859

3356. MAR09199
   zinc [cytosol] => zinc [Golgi apparatus]
   Genes: V3C99_001635

3357. MAR09200
   zinc [cytosol] <=> zinc [endoplasmic reticulum]
   Genes: V3C99_002461

3358. MAR06059
   H+ [extracellular] + thiamin [extracellular] => H+ [cytosol] + thiamin [cytosol]
   Genes: V3C99_013740 or V3C99_018879 or V3C99_018880
   Evidence: PMID 14770311

3359. Thiamine Transport in via Proton Symport, Mitochondrial (MAR01791), EC 2.3.1.21
   thiamin [cytosol] + H+ [inner mitochondria] => H+ [mitochondria] + thiamin [mitochondria]
   Evidence: PMID 12014993

3360. Transport of Thiamine (MAR07592)
   ATP [cytosol] + H2O [cytosol] + thiamin [cytosol] => ADP [cytosol] + H+ [cytosol] + Pi [cytosol] + thiamin [extracellular]
   Evidence: PMID 10964259, 8254515
   Note: https://doi.org/10.1258/000456306775141713 chapter 11, page 275

3361. Thiamine Transprot (Passive - Red Blood Cell) (MAR11320)
   thiamin [extracellular] <=> thiamin [cytosol]
   Evidence: PMID 21749716

3362. Thiamine Transport in via Proton Antiport (MAR11433)
   H+ [cytosol] + thiamin [extracellular] <=> H+ [extracellular] + thiamin [cytosol]
   Genes: V3C99_013740 or V3C99_018879 or V3C99_018880

3363. MAR06242
   2 Na+ [extracellular] + noradrenaline [extracellular] => 2 Na+ [cytosol] + noradrenaline [cytosol]
   Genes: V3C99_002815

3364. MAR07637
   2 ATP [cytosol] + 2 H2O [cytosol] + 3 noradrenaline [cytosol] => 2 ADP [cytosol] + 2 H+ [cytosol] + 3 noradrenaline [extracellular] + 2 Pi [cytosol]
   Genes: V3C99_017761

3365. MAR09615
   Na+ [extracellular] + noradrenaline [extracellular] => Na+ [cytosol] + noradrenaline [cytosol]
   Genes: V3C99_002815

3366. Secretion of Noradrenaline  via Secretory Vesicle (ATP Driven) (MAR01555), EC 2.7.7.18
   ATP [cytosol] + H2O [cytosol] + noradrenaline [cytosol] => ADP [cytosol] + H+ [cytosol] + noradrenaline [extracellular] + Pi [cytosol]
   Genes: V3C99_017761
   Evidence: PMID 12827358, 15383652

3367. MAR06354
   deoxyinosine [extracellular] + Na+ [extracellular] => deoxyinosine [cytosol] + Na+ [cytosol]
   Genes: V3C99_013328
   Evidence: PMID 12856181, 10772724

3368. MAR06369
   deoxyinosine [cytosol] => deoxyinosine [extracellular]
   Genes: V3C99_006581 or V3C99_006620 or V3C99_008875 or V3C99_017588 or V3C99_018903
   Evidence: PMID 12838422, 12006583, 14747464, 16595656, 17187757, 17279066, 7479738

3369. MAR06365
   deoxyinosine [extracellular] + 2 Na+ [extracellular] => deoxyinosine [cytosol] + 2 Na+ [cytosol]
   Genes: V3C99_013328
   Evidence: PMID 12856181

3370. MAR06392
   ATP [cytosol] + H2O [cytosol] + sulfotaurolithocholate [cytosol] => ADP [cytosol] + H+ [cytosol] + Pi [cytosol] + sulfotaurolithocholate [extracellular]
   Genes: V3C99_017265
   Evidence: PMID 17404808

3371. MAR06991
   nitrite [cytosol] <=> nitrite [extracellular]

3372. Nitrite Dioxide Transport, Assumed Diffusion (MAR12088)
   H+ [extracellular] + nitrite [extracellular] <=> H+ [cytosol] + nitrite [cytosol]

3373. MAR07633
   2 ATP [cytosol] + 2 H2O [cytosol] + 3 histamine [cytosol] => 2 ADP [cytosol] + 2 H+ [cytosol] + 3 histamine [extracellular] + 2 Pi [cytosol]
   Genes: V3C99_017761

3374. MAR07639
   D-aspartate [extracellular] + H+ [extracellular] + K+ [cytosol] + 3 Na+ [extracellular] => D-aspartate [cytosol] + H+ [cytosol] + K+ [extracellular] + 3 Na+ [cytosol]
   Genes: V3C99_011106

3375. MAR07640
   D-aspartate [cytosol] <=> D-aspartate [peroxisome]

3376. D-Aspartate Transport, Extracellular (MAR07809)
   D-aspartate [cytosol] <=> D-aspartate [extracellular]
   Note: D-aspartate may exit by diffusion or require specific transporters.

3377. MAR07977
   20alpha-hydroxy-4-pregnen-3-one [cytosol] <=> 20alpha-hydroxy-4-pregnen-3-one [extracellular]

3378. Hydroxyprogesterone Transport, Active (MAR11573)
   20alpha-hydroxy-4-pregnen-3-one [extracellular] + ATP [cytosol] + H2O [cytosol] + Na+ [extracellular] => 20alpha-hydroxy-4-pregnen-3-one [cytosol] + ADP [cytosol] + H+ [cytosol] + Na+ [cytosol] + Pi [cytosol]
   Evidence: PMID 14980004

3379. MAR08922
   2 ATP [cytosol] + 2 H2O [cytosol] + 3 L-metanephrine [cytosol] => 2 ADP [cytosol] + 2 H+ [cytosol] + 3 L-metanephrine [extracellular] + 2 Pi [cytosol]

3380. Transport of Metanephrine (MAR10480)
   L-metanephrine [extracellular] <=> L-metanephrine [cytosol]
   Evidence: PMID 24870542

3381. Metanephrine Secretion via Secretory Vesicle (ATP Driven) (MAR01518), EC 1.1.1.37
   ATP [cytosol] + H2O [cytosol] + L-metanephrine [cytosol] => ADP [cytosol] + H+ [cytosol] + L-metanephrine [extracellular] + Pi [cytosol]

3382. MAR08923
   ATP [cytosol] + H2O [cytosol] + phylloquinone [extracellular] => ADP [cytosol] + H+ [cytosol] + phylloquinone [cytosol] + Pi [cytosol]

3383. Transport of Vitamin K into Lymph (MAR07659)
   phylloquinone [cytosol] => phylloquinone [extracellular]
   Evidence: PMID 18841274

3384. MAR08929
   D-proline [extracellular] + H+ [extracellular] => D-proline [cytosol] + H+ [cytosol]
   Genes: V3C99_000117

3385. MAR08928
   D-proline [cytosol] + H+ [cytosol] <=> D-proline [lysosome] + H+ [lysosome]
   Genes: V3C99_000117

3386. D-Proline Transport, Extracellular (MAR08988)
   D-proline [cytosol] <=> D-proline [extracellular]
   Note: added during gap-filling. Diffusion into the blood is assumed.

3387. MAR08939, EC 6.2.1.-
   Na+ [extracellular] + palmitate [extracellular] => Na+ [cytosol] + palmitate [cytosol]
   Genes: V3C99_008969 or V3C99_009717

3388. MAR08940, EC 6.2.1.-
   Na+ [extracellular] + oleate [extracellular] => Na+ [cytosol] + oleate [cytosol]
   Genes: V3C99_008969 or V3C99_009717

3389. MAR08941, EC 6.2.1.-
   Na+ [extracellular] + stearate [extracellular] => Na+ [cytosol] + stearate [cytosol]
   Genes: V3C99_008969 or V3C99_009717

3390. MAR08942, EC 6.2.1.-
   eicosanoate [extracellular] + Na+ [extracellular] => eicosanoate [cytosol] + Na+ [cytosol]
   Genes: V3C99_008969 or V3C99_009717

3391. MAR08943, EC 6.2.1.-
   arachidonate [extracellular] + Na+ [extracellular] => arachidonate [cytosol] + Na+ [cytosol]
   Genes: V3C99_008969 or V3C99_009717

3392. MAR08945, EC 6.2.1.-
   DHA [extracellular] + Na+ [extracellular] => DHA [cytosol] + Na+ [cytosol]
   Genes: V3C99_008969 or V3C99_009717

3393. MAR08946, EC 6.2.1.-
   lignocerate [extracellular] + Na+ [extracellular] => lignocerate [cytosol] + Na+ [cytosol]
   Genes: V3C99_008969 or V3C99_009717

3394. MAR08947, EC 6.2.1.-
   Na+ [extracellular] + nervonic acid [extracellular] => Na+ [cytosol] + nervonic acid [cytosol]
   Genes: V3C99_008969 or V3C99_009717

3395. MAR09178
   etiocholanolone [cytosol] <=> etiocholanolone [extracellular]

3396. MAR09180
   D-ornithine [cytosol] <=> D-ornithine [extracellular]

3397. Transport of Ornithine, Extracellular Space (MAR11844)
   D-ornithine [cytosol] + H+ [extracellular] <=> D-ornithine [extracellular] + H+ [cytosol]
   Evidence: PMID 12807890

3398. MAR04743
   5-aminolevulinate [cytosol] <=> 5-aminolevulinate [mitochondria]

3399. MAR06332
   ATP [mitochondria] + dADP [cytosol] => ATP [cytosol] + dADP [mitochondria]
   Genes: V3C99_009828
   Evidence: PMID 14598172

3400. MAR07804
   dADP [mitochondria] + dCDP [cytosol] <=> dADP [cytosol] + dCDP [mitochondria]
   Genes: V3C99_009828

3401. MAR06335
   ADP [mitochondria] + dADP [cytosol] => ADP [cytosol] + dADP [mitochondria]
   Genes: V3C99_009828
   Evidence: PMID 14598172

3402. MAR07806
   dADP [mitochondria] + dGDP [cytosol] <=> dADP [cytosol] + dGDP [mitochondria]
   Genes: V3C99_009828

3403. MAR07812
   dADP [cytosol] + dUDP [mitochondria] <=> dADP [mitochondria] + dUDP [cytosol]
   Genes: V3C99_009828

3404. MAR07820
   dADP [cytosol] + dTDP [mitochondria] <=> dADP [mitochondria] + dTDP [cytosol]
   Genes: V3C99_009828

3405. MAR07831
   dADP [mitochondria] + dUTP [cytosol] => dADP [cytosol] + dUTP [mitochondria]
   Genes: V3C99_009828

3406. MAR07838
   dADP [mitochondria] + dTTP [cytosol] => dADP [cytosol] + dTTP [mitochondria]
   Genes: V3C99_009828

3407. MAR07844
   dADP [mitochondria] + dCTP [cytosol] => dADP [cytosol] + dCTP [mitochondria]
   Genes: V3C99_009828

3408. MAR07847
   dADP [mitochondria] + dGTP [cytosol] => dADP [cytosol] + dGTP [mitochondria]
   Genes: V3C99_009828

3409. MAR07854
   dADP [mitochondria] + dATP [cytosol] => dADP [cytosol] + dATP [mitochondria]
   Genes: V3C99_009828

3410. MAR07808
   dTDP [cytosol] + dUDP [mitochondria] <=> dTDP [mitochondria] + dUDP [cytosol]
   Genes: V3C99_009828

3411. MAR07818
   dGDP [cytosol] + dTDP [mitochondria] <=> dGDP [mitochondria] + dTDP [cytosol]
   Genes: V3C99_009828

3412. MAR07810
   dGDP [cytosol] + dUDP [mitochondria] <=> dGDP [mitochondria] + dUDP [cytosol]
   Genes: V3C99_009828

3413. MAR07824
   dCDP [mitochondria] + dGDP [cytosol] <=> dCDP [cytosol] + dGDP [mitochondria]
   Genes: V3C99_009828

3414. MAR07814
   dCDP [cytosol] + dUDP [mitochondria] <=> dCDP [mitochondria] + dUDP [cytosol]
   Genes: V3C99_009828

3415. MAR07822
   dCDP [cytosol] + dTDP [mitochondria] <=> dCDP [mitochondria] + dTDP [cytosol]
   Genes: V3C99_009828

3416. MAR07830
   dATP [cytosol] + dCDP [mitochondria] => dATP [mitochondria] + dCDP [cytosol]
   Genes: V3C99_009828

3417. MAR07825
   ADP [mitochondria] + dCDP [cytosol] => ADP [cytosol] + dCDP [mitochondria]
   Genes: V3C99_009828

3418. MAR07832
   dCDP [mitochondria] + dUTP [cytosol] => dCDP [cytosol] + dUTP [mitochondria]
   Genes: V3C99_009828

3419. MAR07826
   ATP [mitochondria] + dCDP [cytosol] => ATP [cytosol] + dCDP [mitochondria]
   Genes: V3C99_009828

3420. MAR07840
   dCDP [mitochondria] + dTTP [cytosol] => dCDP [cytosol] + dTTP [mitochondria]
   Genes: V3C99_009828

3421. MAR07841
   dCDP [mitochondria] + dCTP [cytosol] => dCDP [cytosol] + dCTP [mitochondria]
   Genes: V3C99_009828

3422. MAR07852
   dCDP [mitochondria] + dGTP [cytosol] => dCDP [cytosol] + dGTP [mitochondria]
   Genes: V3C99_009828

3423. MAR07815
   ATP [mitochondria] + dTDP [cytosol] => ATP [cytosol] + dTDP [mitochondria]
   Genes: V3C99_009828

3424. MAR07827
   dTDP [mitochondria] + dUTP [cytosol] => dTDP [cytosol] + dUTP [mitochondria]
   Genes: V3C99_009828

3425. MAR07816
   ADP [mitochondria] + dTDP [cytosol] => ADP [cytosol] + dTDP [mitochondria]
   Genes: V3C99_009828

3426. MAR07836
   dTDP [mitochondria] + dTTP [cytosol] => dTDP [cytosol] + dTTP [mitochondria]
   Genes: V3C99_009828

3427. MAR07856
   dTDP [cytosol] <=> dTDP [nucleus]

3428. MAR07848
   dATP [cytosol] + dTDP [mitochondria] => dATP [mitochondria] + dTDP [cytosol]
   Genes: V3C99_009828

3429. MAR07850
   dGTP [cytosol] + dTDP [mitochondria] => dGTP [mitochondria] + dTDP [cytosol]
   Genes: V3C99_009828

3430. MAR06334
   ATP [mitochondria] + dUDP [cytosol] => ATP [cytosol] + dUDP [mitochondria]
   Genes: V3C99_009828
   Evidence: PMID 14598172

3431. MAR07828
   dUDP [mitochondria] + dUTP [cytosol] => dUDP [cytosol] + dUTP [mitochondria]
   Genes: V3C99_009828

3432. MAR06337
   ADP [mitochondria] + dUDP [cytosol] => ADP [cytosol] + dUDP [mitochondria]
   Genes: V3C99_009828
   Evidence: PMID 14598172

3433. MAR07835
   dTTP [cytosol] + dUDP [mitochondria] => dTTP [mitochondria] + dUDP [cytosol]
   Genes: V3C99_009828

3434. MAR07858
   dUDP [cytosol] <=> dUDP [nucleus]

3435. MAR07839
   dATP [cytosol] + dUDP [mitochondria] => dATP [mitochondria] + dUDP [cytosol]
   Genes: V3C99_009828

3436. MAR07842
   dCTP [cytosol] + dUDP [mitochondria] => dCTP [mitochondria] + dUDP [cytosol]
   Genes: V3C99_009828

3437. MAR07849
   dGTP [cytosol] + dUDP [mitochondria] => dGTP [mitochondria] + dUDP [cytosol]
   Genes: V3C99_009828

3438. MAR07829
   dGDP [mitochondria] + dUTP [cytosol] => dGDP [cytosol] + dUTP [mitochondria]
   Genes: V3C99_009828

3439. MAR06333
   ATP [mitochondria] + dGDP [cytosol] => ATP [cytosol] + dGDP [mitochondria]
   Genes: V3C99_009828
   Evidence: PMID 14598172

3440. MAR07837
   dGDP [mitochondria] + dTTP [cytosol] => dGDP [cytosol] + dTTP [mitochondria]
   Genes: V3C99_009828

3441. MAR06336
   ADP [mitochondria] + dGDP [cytosol] => ADP [cytosol] + dGDP [mitochondria]
   Genes: V3C99_009828
   Evidence: PMID 14598172

3442. MAR07843
   dCTP [cytosol] + dGDP [mitochondria] => dCTP [mitochondria] + dGDP [cytosol]
   Genes: V3C99_009828

3443. MAR07851
   dGDP [mitochondria] + dGTP [cytosol] => dGDP [cytosol] + dGTP [mitochondria]
   Genes: V3C99_009828

3444. MAR07853
   dATP [cytosol] + dGDP [mitochondria] => dATP [mitochondria] + dGDP [cytosol]
   Genes: V3C99_009828